p2rx8 (ZFIN:ZDB-GENE-030319-7)
GO-CAM causal activity model. Organism: Danio rerio.

Annotated activities:
- p2rx8 has extracellularly ATP-gated monoatomic cation channel activity [PMID 14580944]
- p2rx8 acts causally upstream of or within monoatomic cation transport [PMID 14580944]